EC 4.2.1.48: D-glutamate cyclase

Class: Lyases (EC 4.-.-.-) > Carbon-oxygen lyases (EC 4.2.-.-) > Hydro-lyases (EC 4.2.1.-)
Reaction catalysed:
- D-glutamate = 5-oxo-D-proline + H2O
Rhea reactions: D-glutamate = 5-oxo-D-proline + H2O (RHEA:22360)
Comments:
- Also acts on various derivatives of D-glutamate.

Swiss-Prot proteins (2 in 2 organisms):
- Homo sapiens (Human): DGLUCY (Q7Z3D6)
- Mus musculus (Mouse): Dglucy (Q8BH86)
